Organism: Homo sapiens

Regulation collected from pathway and interaction resources:
- CREB1 (Cyclic AMP-responsive element-binding protein 1) represses transcription of [this gene product] [ExTRI, NTNU.Curated; PMID 21862615]
- FOXO1 (Forkhead box protein O1) induces transcription of [this gene product] [ExTRI, NTNU.Curated; PMID 21862615]
- NHLH1 (Helix-loop-helix protein 1) induces transcription of [this gene product] [ExTRI, NTNU.Curated; PMID 15470499]
- NHLH2 (Helix-loop-helix protein 2) induces transcription of [this gene product] [GOA, NTNU.Curated; PMID 15470499]
- STAT3 (Signal transducer and activator of transcription 3) represses transcription of [this gene product] [ExTRI, NTNU.Curated; PMID 22046235]
- Binding partners, no direction known: ARSL [HPRD, SPIKE; PMID 16169070]; DTNBP1 [BioGRID, HINT, Lit-BM-17; PMID 21502952, 26871637, 24722188]; HIF1A [HPRD, Lit-BM-17; PMID 15978586]; IL1A [HPRD, InnateDB, Lit-BM-17; PMID 12913118]; [this gene product] [HINT, HPRD; PMID 10915798, 12414813]; NEFL [HINT, IntAct; PMID 26871637, 24722188, 32814053]; NGFR [HINT, HPRD; PMID 12414813, 12716928, 14593116]; NUCB2 [HPRD, Lit-BM-17; PMID 10915798]

Intercellular roles and location: intracellular, transmembrane

Target: NDN
Identifier: Q99608
Protein name: Necdin